Organism: Dictyostelium discoideum (Social amoeba)

Sub-pathway: zymosterol from lanosterol
Step 1 of 6: Probable lanosterol 14-alpha demethylase, gene cyp51, UniProt Q1ZXH9, EC 1.14.14.154
  a 14alpha-methyl steroid + 3 reduced [NADPH--hemoprotein reductase] + 3 O2 => a Delta(14) steroid + formate + 3 oxidized [NADPH--hemoprotein reductase] + 4 H2O + 4 H(+) [RHEA:54028]
  a 14alpha-methyl steroid + reduced [NADPH--hemoprotein reductase] + O2 => a 14alpha-hydroxymethyl steroid + oxidized [NADPH--hemoprotein reductase] + H2O + H(+) [RHEA:68060]
  a 14alpha-hydroxymethyl steroid + reduced [NADPH--hemoprotein reductase] + O2 => a 14alpha-formyl steroid + oxidized [NADPH--hemoprotein reductase] + 2 H2O + H(+) [RHEA:68064]
  a 14alpha-formyl steroid + reduced [NADPH--hemoprotein reductase] + O2 => a Delta(14) steroid + formate + oxidized [NADPH--hemoprotein reductase] + H2O + 2 H(+) [RHEA:68068]
  lanosterol + 3 reduced [NADPH--hemoprotein reductase] + 3 O2 => 4,4-dimethyl-5alpha-cholesta-8,14,24-trien-3beta-ol + formate + 3 oxidized [NADPH--hemoprotein reductase] + 4 H2O + 4 H(+) [RHEA:25286]
  lanosterol + reduced [NADPH--hemoprotein reductase] + O2 => 32-hydroxylanosterol + oxidized [NADPH--hemoprotein reductase] + H2O + H(+) [RHEA:75103]
  32-hydroxylanosterol + reduced [NADPH--hemoprotein reductase] + O2 => 32-oxolanosterol + oxidized [NADPH--hemoprotein reductase] + 2 H2O + H(+) [RHEA:75107]
  32-oxolanosterol + reduced [NADPH--hemoprotein reductase] + O2 => 4,4-dimethyl-5alpha-cholesta-8,14,24-trien-3beta-ol + formate + oxidized [NADPH--hemoprotein reductase] + H2O + 2 H(+) [RHEA:75111]
  Cofactors: heme
  Location: Membrane
Step 2 of 6: Delta(14)-sterol reductase, gene erg24, UniProt Q54PP1, EC 1.3.1.70
  4,4-dimethyl-5alpha-cholesta-8,24-dien-3beta-ol + NADP(+) = 4,4-dimethyl-5alpha-cholesta-8,14,24-trien-3beta-ol + NADPH + H(+) [RHEA:18561]
  Location: Membrane; Multi-pass membrane protein
Step 3 of 6: Putative methylsterol monooxygenase DDB_G0269788, gene DDB_G0269788, UniProt Q55D54, EC 1.14.18.9
  4,4-dimethyl-5alpha-cholest-7-en-3beta-ol + 6 Fe(II)-[cytochrome b5] + 3 O2 + 5 H(+) = 4alpha-carboxy-4beta-methyl-5alpha-cholest-7-ene-3beta-ol + 6 Fe(III)-[cytochrome b5] + 4 H2O [RHEA:55220]
  Cofactors: Fe cation
  Location: Endoplasmic reticulum membrane; Multi-pass membrane protein
Step 3 of 6: Putative methylsterol monooxygenase DDB_G0270946, gene DDB_G0270946, UniProt Q55D52, EC 1.14.18.9
  4,4-dimethyl-5alpha-cholest-7-en-3beta-ol + 6 Fe(II)-[cytochrome b5] + 3 O2 + 5 H(+) = 4alpha-carboxy-4beta-methyl-5alpha-cholest-7-ene-3beta-ol + 6 Fe(III)-[cytochrome b5] + 4 H2O [RHEA:55220]
  Cofactors: Fe cation
  Location: Endoplasmic reticulum membrane; Multi-pass membrane protein
Step 4 of 6: Sterol-4-alpha-carboxylate 3-dehydrogenase, decarboxylating, gene nsdhl, UniProt Q54L85, EC 1.1.1.170
  a 3beta-hydroxysteroid-4alpha-carboxylate + NADP(+) = a 3-oxosteroid + CO2 + NADPH [RHEA:34771]
  a 3beta-hydroxysteroid-4alpha-carboxylate + NAD(+) = a 3-oxosteroid + CO2 + NADH [RHEA:34775]
  Location: Endoplasmic reticulum membrane; Single-pass membrane protein. Lipid droplet
  Function: Catalyzes the NAD(P)(+)-dependent oxidative decarboxylation of the C4 methyl groups of 4-alpha-carboxysterols in post-squalene cholesterol biosynthesis.

Pathway: zymosterol biosynthesis (steroid biosynthesis) in Dictyostelium discoideum (Social amoeba).
